Automatic matches of the figure's words to Homo sapiens gene names (unchecked): SRC, RAC1, CAV1, RHOA, LRP1
Automatic matches of the figure's words to Mus musculus gene names (unchecked): Src, Rac1, Rhoa, ras, Lrp1

Caption: Summary of caveolae/CAV-1 in signal transduction during virus infection. A total of 16 caveolae and CAV-1-related signaling pathways from 11 viruses are shown in this figure. Different viruses and involved signaling pathways associated with caveolae and CAV-1 are represented in different colors to distinguish among complex networks. (A,B) The internalization of the Japanese encephalitis virus (JEV) into SK-N-SH cells activates the EGFR-PI3K-RhoA-ROCK-CFL1 signaling pathway and leads CAV-1 phosphorylation and furthers Rac1 activation, thereby initiating PAK1-CFL1-mediated actin polymerization and JEV internalization []. The entry of Avian reovirus (ARV) also takes advantage of the phosphorylation of CAV-1 and Rac1 activation, while by activating p38 MAPK and Src kinase []. (C) The transient depolymerization of the actin stress fibers causes the formation of actin tails, which depends on the local tyrosine phosphorylation of caveolae after SV40 infection [,,,,,]. (D) Venezuelan equine encephalitis virus (VEEV) and western equine encephalitis virus (WEEV) successfully cross the BBB with the help of IFN and RhoA GTPase signaling pathways via CAV-1-mediated transcytosis []. (E) CAV-1 plays a variety of roles during HIV-1 infection. Tat protein can activate the Ras signaling pathway, making HIV successfully cross the BBB with the dependency on CAV-1 []. The interaction between CAV-1 and Tat also results in less occludin and LRP-1 expression and more RAGE and RhoA production, thus making Aβ deposition in the brain []. In addition, CAV-1 restricts HIV infection in many ways. Firstly, CAV-1 inhibits HIV-1 replication by suppressing NF-κB p65 acetylation, which is indispensable for inflammatory response activation []. Secondly, CAV-1 could interact with HIV Nef protein to activate cholesterol efflux, thus leading to an impaired HIV infectivity []. Besides, Nef protein is also involved in inducing CAV-1 phosphorylation and further affecting its redistribution []. Lastly, CAV-1 reduces HIV infection by interacting with gp41, mainly through inhibition of Env-induced membrane hemifusion []. (F) CAV-1 plays a role in tumor angiogenesis through participates in VEGF-mediated signaling pathways during HBV infection []. In in vitro transfected HBx rather than an actual infection, CAV-1 expression was inhibited by promoting the methylation of CpG islands on its promoter region []. (G–J) iNOS, ROS, and p53 construct a complex network since they are involved in different CAV-1-related pathways during virus infections. In the case of HSV infection, CAV-1 plays a positive role in the infection via interacting with iNOS to inhibit the production of nitric oxide []. During PRRSV infection, less CAV-1 and higher levels of HSP90 are found to be responsible for the increasing levels of iNOS. Increased iNOS further results in higher ROS generation and endothelial dysfunction []. In CAV-1-lack cells, ROS and p53 are upregulated and cause an increase of IVA virion yield during IVA infection []. Moreover, the E6 protein of HPV16 could downregulate CAV-1 via p53-inactivating, which eventually causes malignant transformation []. Numbers in square brackets indicate the relative references.
Paper: Multifaceted Functions of Host Cell Caveolae/Caveolin-1 in Virus Infections. Yifan Xing, et al. Viruses. 2020 May;12(5):487. PMC7291293, F3
Pathway figure: Summary of caveolae/CAV-1 in signal transduction during virus infection
